Organism: Homo sapiens
Source: ICELLNET, subfamily

Members (65):
1. CLCF1, CNTF, CNTFR, CRLF1, CRLF2, CSF2, CSF2RA, CSF2RB, CSF3, CSF3R, CTF1, EBI3, EPO, EPOR, FAM3C, GH1, GH2, GHR, IL11, IL11RA, IL12A, IL12B, IL12RB1, IL12RB2, IL13, IL13RA1, IL13RA2, IL15, IL15RA, IL2, IL21, IL21R, IL23A, IL23R, IL27, IL27RA, IL2RA, IL2RB, IL2RG, IL3, IL31, IL31RA, IL3RA, IL4, IL4R, IL5, IL5RA, IL6, IL6R, IL6ST
2. IL7, IL7R, IL9, IL9R, LEP, LEPR, LIF, LIFR, MPL, OSM, OSMR, PRL, PRLR, THPO, TSLP

Category: type 1